Inorganic Ion Transport and Metabolism in Shigella boydii CDC 3083-94
Subsystem of iSbBS512_1146, a genome-scale metabolic model of Shigella boydii CDC 3083-94. It holds 110 reactions and 69 genes.

1. Aerobactin reductase
   2 Aerobactin + Flavin adenine dinucleotide reduced -> 2 Aerobactin minus Fe3 + Flavin adenine dinucleotide oxidized + 2 Fe2+ + 2 H+  (cytosol)

2. Aerobactin secretion (to periplasm)
   Aerobactin minus Fe3 [cytosol] + H+ [periplasm] -> Aerobactin minus Fe3 [periplasm] + H+ [cytosol]

3. Iron (Fe+2) transport out via proton antiport (periplasm)
   Fe2+ [cytosol] + H+ [periplasm] -> Fe2+ [periplasm] + H+ [cytosol]
   Genes: fieF

4. Iron (II) transport via ABC system (periplasm)
   ATP [cytosol] + Fe2+ [periplasm] + H2O [cytosol] -> ADP [cytosol] + Fe2+ [cytosol] + H+ [cytosol] + Phosphate [cytosol]
   Genes: feoB

5. Iron (II) transport in via proton symport (periplasm)
   Fe2+ [periplasm] + H+ [periplasm] -> Fe2+ [cytosol] + H+ [cytosol]
   Genes: mntH

6. Iron (+2) transport in via permease (no H+)
   Fe2+ [periplasm] -> Fe2+ [cytosol]
   Genes: zupT

7. Ferroxidase, EC 1.16.3.1
   4 Fe2+ + 4 H+ + O2 -> 4 Iron (Fe3+) + 2 H2O  (periplasm)
   Genes: cueO

8. Iron (III) transport via ABC system (periplasm to cytoplasm), EC 3.6.3.30
   ATP [cytosol] + Iron (Fe3+) [periplasm] + H2O [cytosol] -> ADP [cytosol] + Iron (Fe3+) [cytosol] + H+ [cytosol] + Phosphate [cytosol]

9. Aerobactin reductase
   2 Aerobactin + Reduced FMN -> 2 Aerobactin minus Fe3 + 2 Fe2+ + FMN + 2 H+  (cytosol)

10. Aerobactin reductase
   2 Aerobactin + Reduced riboflavin -> 2 Aerobactin minus Fe3 + 2 Fe2+ + 2 H+ + Riboflavin  (cytosol)

11. Aerobactin Fe-loading reaction (spontaneous)
   Aerobactin minus Fe3 + Iron (Fe3+) -> Aerobactin  (extracellular space)
   Genes: none (spontaneous)

12. Calcium (Ca+2) transport out via proton antiport (periplasm)
   Calcium [cytosol] + H+ [periplasm] -> Calcium [periplasm] + H+ [cytosol]
   Genes: SbBS512_E1383

13. Calcium / sodium antiporter (1:1)
   Calcium [cytosol] + Sodium [periplasm] <-> Calcium [periplasm] + Sodium [cytosol]
   Genes: SbBS512_E3574

14. Chloride transport out via proton antiport (2:1) (periplasm)
   2 Chloride [periplasm] + H+ [cytosol] -> 2 Chloride [cytosol] + H+ [periplasm]
   Genes: clcA or SbBS512_E1779

15. Coprogen(Fe(III)) reductase
   2 Coprogen + Flavin adenine dinucleotide reduced -> 2 Coprogen unloaded (no Fe(III)) + Flavin adenine dinucleotide oxidized + 2 Fe2+ + 2 H+  (cytosol)

16. Coprogen unloaded secretion
   Coprogen unloaded (no Fe(III)) [cytosol] + H+ [periplasm] -> Coprogen unloaded (no Fe(III)) [periplasm] + H+ [cytosol]

17. Coprogen unloaded secretion (extracellular)
   Coprogen unloaded (no Fe(III)) [periplasm] + H+ [periplasm] -> Coprogen unloaded (no Fe(III)) [extracellular space] + H+ [cytosol]

18. Coprogen Fe-loading reaction (spontaneaous)
   Coprogen unloaded (no Fe(III)) + Iron (Fe3+) -> Coprogen  (extracellular space)
   Genes: none (spontaneous)

19. Coprogen(Fe(III)) reductase
   2 Coprogen + Reduced FMN -> 2 Coprogen unloaded (no Fe(III)) + 2 Fe2+ + FMN + 2 H+  (cytosol)

20. Coprogen(Fe(III)) reductase
   2 Coprogen + Reduced riboflavin -> 2 Coprogen unloaded (no Fe(III)) + 2 Fe2+ + 2 H+ + Riboflavin  (cytosol)

21. Copper (Cu +1) ABC transporter (periplasm), EC 3.6.3.54
   ATP [cytosol] + Cu+ [cytosol] + H2O [cytosol] -> ADP [cytosol] + Cu+ [periplasm] + H+ [cytosol] + Phosphate [cytosol]
   Genes: copA

22. Cuprous Oxidase (Cu+1), EC 1.16.3
   4 Cu+ + 4 H+ + O2 -> 4 Copper + 2 H2O  (periplasm)
   Genes: cueO

23. Copper transport in via permease (no H+)
   Copper [periplasm] -> Copper [cytosol]
   Genes: zupT

24. Copper (Cu+2) ABC transporter (periplasm), EC 3.6.3.4
   ATP [cytosol] + Copper [cytosol] + H2O [cytosol] -> ADP [cytosol] + Copper [periplasm] + H+ [cytosol] + Phosphate [cytosol]
   Genes: cadA

25. Cyanide sulfurtransferase (periplasmic), EC 2.8.1.1
   Hydrogen cyanide + Thiosulfate -> H+ + Sulfite + Thiocyanate  (periplasm)
   Genes: pspE

26. Ferric 2,3-dihydroxybenzoylserine transport via ABC system (periplasm)
   ATP [cytosol] + Ferric 2,3-dihydroxybenzoylserine [periplasm] + H2O [cytosol] -> ADP [cytosol] + Ferric 2,3-dihydroxybenzoylserine [cytosol] + H+ [cytosol] + Phosphate [cytosol]
   Genes: fepB and fepC and fepD and fepG

27. Release of Fe(III) from ferric 2,3-dihydroxybenzoylserine
   Ferric 2,3-dihydroxybenzoylserine -> 2,3-dihydroxybenzoylserine + Iron (Fe3+)  (cytosol)

28. Ferrichrome transport via ABC system (periplasm), EC 3.6.3.34
   ATP [cytosol] + Ferrichrome [periplasm] + H2O [cytosol] -> ADP [cytosol] + Ferrichrome [cytosol] + H+ [cytosol] + Phosphate [cytosol]
   Genes: fhuB and fhuC and fhuD

29. Ferrichrome reductase
   Flavin adenine dinucleotide reduced + 2 Ferrichrome -> Flavin adenine dinucleotide oxidized + 2 Fe2+ + 2 Ferrichrome minus Fe(III) + 2 H+  (cytosol)

30. Ferrichrome (minus Fe) secretion (to periplasm)
   Ferrichrome minus Fe(III) [cytosol] + H+ [periplasm] -> Ferrichrome minus Fe(III) [periplasm] + H+ [cytosol]

31. Ferrichrome (minus Fe) secretion (to extracellular)
   Ferrichrome minus Fe(III) [periplasm] + H+ [periplasm] -> Ferrichrome minus Fe(III) [extracellular space] + H+ [cytosol]

32. Ferrichrome Fe(III)-loading reaction (spontaneous)
   Iron (Fe3+) + Ferrichrome minus Fe(III) -> Ferrichrome  (extracellular space)
   Genes: none (spontaneous)

33. Ferrichrome reductase
   2 Ferrichrome + Reduced FMN -> 2 Fe2+ + 2 Ferrichrome minus Fe(III) + FMN + 2 H+  (cytosol)

34. Ferrichrome reductase
   2 Ferrichrome + Reduced riboflavin -> 2 Fe2+ + 2 Ferrichrome minus Fe(III) + 2 H+ + Riboflavin  (cytosol)

35. Fe-enterobactin transport via ABC system (periplasm), EC 3.6.3.34
   ATP [cytosol] + Fe-enterobactin [periplasm] + H2O [cytosol] -> ADP [cytosol] + Fe-enterobactin [cytosol] + H+ [cytosol] + Phosphate [cytosol]
   Genes: fepB and fepC and fepD and fepG

36. Enterochelin Esterase (Fe containing)
   Fe-enterobactin + 3 H2O -> 3 2,3-dihydroxybenzoylserine + Iron (Fe3+) + 3 H+  (cytosol)
   Genes: fes

37. Fe-enterobactin reduction (Fe(III)-unloading)
   Flavin adenine dinucleotide reduced + 2 Fe-enterobactin -> 2 Enterochelin + Flavin adenine dinucleotide oxidized + 2 Fe2+ + 2 H+  (cytosol)

38. Enterochelin Esterase, EC 3.1.1
   Enterochelin + 3 H2O -> 3 2,3-dihydroxybenzoylserine + 3 H+  (cytosol)
   Genes: fes

39. Enterobactin hydrolase
   Enterochelin + H2O -> 2-3-dihydroxybenzoylserine trimer  (cytosol)
   Genes: fes

40. Fe-enterobactin reduction (Fe(III)-unloading)
   2 Fe-enterobactin + Reduced FMN -> 2 Enterochelin + 2 Fe2+ + FMN + 2 H+  (cytosol)

41. Fe-enterobactin reduction (Fe(III)-unloading)
   2 Fe-enterobactin + Reduced riboflavin -> 2 Enterochelin + 2 Fe2+ + 2 H+ + Riboflavin  (cytosol)

42. Ferric-dicitrate transport via ABC system (periplasm)
   ATP [cytosol] + Fe(III)hydroxamate [periplasm] + H2O [cytosol] -> ADP [cytosol] + Fe(III)hydroxamate [cytosol] + H+ [cytosol] + Phosphate [cytosol]
   Genes: fhuB and fhuC and fhuD

43. Fe(III)hydroxamate reductase
   Flavin adenine dinucleotide reduced + 2 Fe(III)hydroxamate -> Flavin adenine dinucleotide oxidized + 2 Fe2+ + 2 Fe(III)hydoxamate, unloaded + 2 H+  (cytosol)

44. Fe(III)hydroxamate unloaded secretion
   Fe(III)hydoxamate, unloaded [cytosol] + H+ [periplasm] -> Fe(III)hydoxamate, unloaded [periplasm] + H+ [cytosol]

45. Fe(III)hydroxamate unloaded secretion (extracellular)
   Fe(III)hydoxamate, unloaded [periplasm] + H+ [periplasm] -> Fe(III)hydoxamate, unloaded [extracellular space] + H+ [cytosol]

46. Fe(III) hydroxamate Fe-loading reaction (spontaneaous)
   Iron (Fe3+) + Fe(III)hydoxamate, unloaded -> Fe(III)hydroxamate  (extracellular space)
   Genes: none (spontaneous)

47. Fe(III)hydroxamate reductase
   2 Fe(III)hydroxamate + Reduced FMN -> 2 Fe2+ + 2 Fe(III)hydoxamate, unloaded + FMN + 2 H+  (cytosol)

48. Fe(III)hydroxamate reductase
   2 Fe(III)hydroxamate + Reduced riboflavin -> 2 Fe2+ + 2 Fe(III)hydoxamate, unloaded + 2 H+ + Riboflavin  (cytosol)

49. Enterochelin transport (secretion periplasm)
   Enterochelin [periplasm] + H+ [periplasm] -> Enterochelin [extracellular space] + H+ [cytosol]
   Genes: tolC

50. Enterobactin Fe(III) binding (spontaneous)
   Enterochelin + Iron (Fe3+) -> Fe-enterobactin  (extracellular space)
   Genes: none (spontaneous)

51. Ferroxamine transport via ABC system (periplasm)
   ATP [cytosol] + Generic ferrioxamine-Fe-III [periplasm] + H2O [cytosol] -> ADP [cytosol] + Generic ferrioxamine-Fe-III [cytosol] + H+ [cytosol] + Phosphate [cytosol]
   Genes: fhuB and fhuC and fhuD

52. Ferroxamine reductase
   Flavin adenine dinucleotide reduced + 2 Generic ferrioxamine-Fe-III -> Flavin adenine dinucleotide oxidized + 2 Fe2+ + 2 Ferroxamine minus Fe(3) + 2 H+  (cytosol)
   Genes: fhuF

53. Ferroxamine (minus Fe3) secretion (to periplasm)
   Ferroxamine minus Fe(3) [cytosol] + H+ [periplasm] -> Ferroxamine minus Fe(3) [periplasm] + H+ [cytosol]

54. Ferroxamine (minus Fe3) secretion (to extracellular)
   Ferroxamine minus Fe(3) [periplasm] + H+ [periplasm] -> Ferroxamine minus Fe(3) [extracellular space] + H+ [cytosol]

55. Ferroxamine Fe3-loading reaction (spontaneous)
   Iron (Fe3+) + Ferroxamine minus Fe(3) -> Generic ferrioxamine-Fe-III  (extracellular space)
   Genes: none (spontaneous)

56. Ferroxamine reductase
   2 Generic ferrioxamine-Fe-III + Reduced FMN -> 2 Fe2+ + 2 Ferroxamine minus Fe(3) + FMN + 2 H+  (cytosol)
   Genes: fhuF

57. Ferroxamine reductase
   2 Generic ferrioxamine-Fe-III + Reduced riboflavin -> 2 Fe2+ + 2 Ferroxamine minus Fe(3) + 2 H+ + Riboflavin  (cytosol)
   Genes: fhuF

58. Hydrogen sulfide oxidation
   Hydrogen sulfide + 2 O2 -> 2 H+ + Sulfate  (cytosol)

59. Mercury (Hg+2) ABC transporter (periplasm)
   ATP [cytosol] + H2O [cytosol] + Mercury charged 2 [cytosol] -> ADP [cytosol] + H+ [cytosol] + Mercury charged 2 [periplasm] + Phosphate [cytosol]
   Genes: cadA

60. Mercury (Hg+2) transport out via proton antiport (periplasm)
   H+ [periplasm] + Mercury charged 2 [cytosol] -> H+ [cytosol] + Mercury charged 2 [periplasm]
   Genes: fieF

61. Magnesium (Mg+2) transport in/out via proton antiport (periplasm)
   2 H+ [cytosol] + Magnesium [periplasm] <-> 2 H+ [periplasm] + Magnesium [cytosol]

62. Magnesium (+2) transport in via diffusion
   Magnesium [periplasm] -> Magnesium [cytosol]
   Genes: corA

63. Magnesium (Mg+2) ABC transporter (ubtake, periplasm), EC 3.6.3.2
   ATP [cytosol] + H2O [cytosol] + Magnesium [periplasm] -> ADP [cytosol] + H+ [cytosol] + Magnesium [cytosol] + Phosphate [cytosol]
   Genes: mgtA

64. Nitrious oxide transport (diffusion)
   Nitrous oxide [periplasm] <-> Nitrous oxide [cytosol]
   Genes: none (spontaneous)

65. Molybdate transport via ABC system (periplasm), EC 3.6.3.29
   ATP [cytosol] + H2O [cytosol] + Molybdate [periplasm] -> ADP [cytosol] + H+ [cytosol] + Molybdate [cytosol] + Phosphate [cytosol]
   Genes: (modA and modB and modC) or (cysA and cysT and cysW and sbp) or (cysA and cysP and cysT and cysW)

66. Sodium proton antiporter (H:NA is 1.5) (periplasm)
   3 H+ [periplasm] + 2 Sodium [cytosol] -> 3 H+ [cytosol] + 2 Sodium [periplasm]
   Genes: nhaB

67. Sodium proton antiporter (H:NA is 2) (periplasm)
   2 H+ [periplasm] + Sodium [cytosol] -> 2 H+ [cytosol] + Sodium [periplasm]
   Genes: nhaA

68. Sodium transport out via proton antiport (cytoplasm to periplasm)
   H+ [periplasm] + Sodium [cytosol] -> H+ [cytosol] + Sodium [periplasm]
   Genes: SbBS512_E1383

69. Ammonia reversible transport (periplasm)
   Ammonium [periplasm] <-> Ammonium [cytosol]
   Genes: amt (can also be spontaneous)

70. NO transport (diffusion)
   Nitric oxide [periplasm] <-> Nitric oxide [cytosol]
   Genes: none (spontaneous)

71. O2 transport via diffusion (periplasm)
   O2 [periplasm] <-> O2 [cytosol]
   Genes: none (spontaneous)

72. Phosphate reversible transport via symport (periplasm)
   H+ [periplasm] + Phosphate [periplasm] <-> H+ [cytosol] + Phosphate [cytosol]
   Genes: pitA

73. Phosphate transport via ABC system (uptake, periplasm), EC 3.6.3.27
   ATP [cytosol] + H2O [cytosol] + Phosphate [periplasm] -> ADP [cytosol] + H+ [cytosol] + 2 Phosphate [cytosol]
   Genes: pstA and pstB and pstC and pstS

74. Selenate transport via proton symport (periplasm)
   2 H+ [periplasm] + Selenate [periplasm] -> 2 H+ [cytosol] + Selenate [cytosol]
   Genes: cysA and cysP and cysT and cysW

75. Selenate reductase
   Menaquinol 8 + Selenate -> H2O + Menaquinone 8 + Selenite  (cytosol)
   Genes: ynfE and arnT and dmsB_1 and dmsC2

76. Selenate glutathione reductase
   4 Reduced glutathione + 2 H+ + Selenite -> Selenodiglutathione + Oxidized glutathione + 3 H2O  (cytosol)

77. Selenate glutathione reductase II
   Selenodiglutathione + H+ + Nicotinamide adenine dinucleotide phosphate - reduced -> Glutathiolselenolate + Reduced glutathione + Nicotinamide adenine dinucleotide phosphate  (cytosol)

78. Selenate glutathione reductase III
   Glutathiolselenolate + Nicotinamide adenine dinucleotide phosphate - reduced -> Reduced glutathione + Nicotinamide adenine dinucleotide phosphate + Selenide  (cytosol)

79. Arsenate reductase, EC 1.20.4.1
   Arsenate + 2 Reduced glutathione -> Arsenite + Oxidized glutathione + H2O  (cytosol)
   Genes: arsC2 and grxB

80. Sulfate transport via ABC system (periplasm), EC 3.6.3.25
   ATP [cytosol] + H2O [cytosol] + Sulfate [periplasm] -> ADP [cytosol] + H+ [cytosol] + Phosphate [cytosol] + Sulfate [cytosol]
   Genes: (cysA and cysP and cysT and cysW) or (modA and modB and modC) or (cysA and cysT and cysW and sbp)

81. Selenite transport via proton symport (periplasm)
   H+ [periplasm] + Selenite [periplasm] -> H+ [cytosol] + Selenite [cytosol]
   Genes: cysA and cysP and cysT and cysW

82. SO2 transport via diffusion (periplasm)
   Sulfur dioxide [periplasm] <-> Sulfur dioxide [cytosol]
   Genes: none (spontaneous)

83. Sulfate transport in via proton symport (periplasm to cytoplasm)
   H+ [periplasm] + Sulfate [periplasm] -> H+ [cytosol] + Sulfate [cytosol]
   Genes: ychM

84. Thiosulfate transport via ABC system (periplasm), EC 3.6.3.25
   ATP [cytosol] + H2O [cytosol] + Thiosulfate [periplasm] -> ADP [cytosol] + H+ [cytosol] + Phosphate [cytosol] + Thiosulfate [cytosol]
   Genes: (cysA and cysP and cysT and cysW) or (cysA and cysT and cysW and sbp)

85. Tungstate transport via ABC system (periplasm), EC 3.6.3.55
   ATP [cytosol] + H2O [cytosol] + Tungstate [periplasm] -> ADP [cytosol] + H+ [cytosol] + Phosphate [cytosol] + Tungstate [cytosol]
   Genes: modA and modB and modC

86. Salmochelin S4 Fe III transport via ABC system periplasm
   ATP [cytosol] + H2O [cytosol] + Salmochelin-S4-Fe-III [periplasm] -> ADP [cytosol] + H+ [cytosol] + Phosphate [cytosol] + Salmochelin-S4-Fe-III [cytosol]
   Genes: fepB and fepC and fepD and fepG

87. Salmochelin S4 Fe III binding spontaneous
   Iron (Fe3+) + Salmochelin-S4 -> Salmochelin-S4-Fe-III  (extracellular space)
   Genes: none (spontaneous)

88. Salmochelin s2 Fe III sequestration
   Iron (Fe3+) + Salmochelin-S2 -> Salmochelin-S2-Fe-III  (extracellular space)
   Genes: none (spontaneous)

89. Salmochelin s2 Fe III transport via ABC system periplasm
   ATP [cytosol] + H2O [cytosol] + Salmochelin-S2-Fe-III [periplasm] -> ADP [cytosol] + H+ [cytosol] + Phosphate [cytosol] + Salmochelin-S2-Fe-III [cytosol]
   Genes: fepB and fepC and fepD and fepG

90. Cadmium (Cd+2) ABC transporter (periplasm), EC 3.6.3.46, 3.6.3.3
   ATP [cytosol] + Cadmium [cytosol] + H2O [cytosol] -> ADP [cytosol] + Cadmium [periplasm] + H+ [cytosol] + Phosphate [cytosol]
   Genes: cadA

91. Cadmium (+2) transport in via permease (no H+)
   Cadmium [periplasm] -> Cadmium [cytosol]
   Genes: zupT

92. Cadmium (Cd+2) transport out via proton antiport (periplasm)
   Cadmium [cytosol] + H+ [periplasm] -> Cadmium [periplasm] + H+ [cytosol]
   Genes: fieF or zitB

93. Cobalt (Co+2) ABC transporter (periplasm)
   ATP [cytosol] + Co2+ [cytosol] + H2O [cytosol] -> ADP [cytosol] + Co2+ [periplasm] + H+ [cytosol] + Phosphate [cytosol]
   Genes: cadA

94. Cobalt transport in via permease (no H+)
   Co2+ [periplasm] -> Co2+ [cytosol]
   Genes: zupT or corA

95. Cobalt (Co+2) transport out via proton antiport (periplasm)
   Co2+ [cytosol] + H+ [periplasm] -> Co2+ [periplasm] + H+ [cytosol]
   Genes: zitB or fieF

96. Potassium transport in via proton symport (periplasm)
   H+ [periplasm] + Potassium [periplasm] -> H+ [cytosol] + Potassium [cytosol]
   Genes: (sapD and trkA and trkH) or kch or kup

97. Potassium transport out via proton antiport (periplasm)
   H+ [periplasm] + Potassium [cytosol] -> H+ [cytosol] + Potassium [periplasm]
   Genes: SbBS512_E1383 or kefB or kefC

98. Manganese (Mn+2) transport out via proton antiport (periplasm)
   H+ [periplasm] + Manganese [cytosol] -> H+ [cytosol] + Manganese [periplasm]
   Genes: fieF or zitB

99. Manganese transport in via permease (no H+)
   Manganese [periplasm] -> Manganese [cytosol]
   Genes: zupT

100. Manganese Mn2 transport via ABC system periplasm, EC 3.6.3.35
   ATP [cytosol] + H2O [cytosol] + Manganese [periplasm] -> ADP [cytosol] + H+ [cytosol] + Manganese [cytosol] + Phosphate [cytosol]
   Genes: sitA_2 and sitB_2 and sitC_2 and SbBS512_E1609

101. Nickle (Ni+2) ABC transporter (periplasm), EC 3.6.3.24
   ATP [cytosol] + H2O [cytosol] + Nickel [cytosol] -> ADP [cytosol] + H+ [cytosol] + Nickel [periplasm] + Phosphate [cytosol]
   Genes: cadA

102. Nickel (+2) transport in via permease (no H+)
   Nickel [periplasm] -> Nickel [cytosol]
   Genes: corA

103. Nickle (Ni+2) transport out via proton antiport (periplasm)
   H+ [periplasm] + Nickel [cytosol] -> H+ [cytosol] + Nickel [periplasm]
   Genes: fieF or zitB

104. Nickel transport via ABC system (uptake, periplasm), EC 3.6.3.24
   ATP [cytosol] + H2O [cytosol] + Nickel [periplasm] -> ADP [cytosol] + H+ [cytosol] + Nickel [cytosol] + Phosphate [cytosol]
   Genes: (nikA and nikB and nikC and nikD and nikE) or mgtA

105. Nitrite transport in via proton symport, reversible (periplasm)
   H+ [periplasm] + Nitrite [periplasm] <-> H+ [cytosol] + Nitrite [cytosol]
   Genes: nirC or narK

106. Nitrate transport in via nitrite antiport (periplasm)
   Nitrite [cytosol] + Nitrate [periplasm] -> Nitrite [periplasm] + Nitrate [cytosol]
   Genes: narK

107. Zinc (Zn+2) ABC transporter, efflux (periplasm), EC 3.6.3.5
   ATP [cytosol] + H2O [cytosol] + Zinc [cytosol] -> ADP [cytosol] + H+ [cytosol] + Phosphate [cytosol] + Zinc [periplasm]
   Genes: cadA

108. Zinc transport in via permease (no H+)
   Zinc [periplasm] -> Zinc [cytosol]
   Genes: zupT

109. Zinc (Zn+2) transport out via proton antiport (periplasm)
   H+ [periplasm] + Zinc [cytosol] -> H+ [cytosol] + Zinc [periplasm]
   Genes: fieF or zitB

110. Zinc (Zn+2) transport via ABC system (periplasm), EC 3.6.3.5
   ATP [cytosol] + H2O [cytosol] + Zinc [periplasm] -> ADP [cytosol] + H+ [cytosol] + Phosphate [cytosol] + Zinc [cytosol]
   Genes: znuA and znuB and znuC

Genes: arsC2, grxB, SbBS512_E1383, clcA, SbBS512_E1779, SbBS512_E3574, cadA, fieF, zitB, zupT, corA, cueO, copA, pspE, fes, feoB, mntH, fepB, fepC, fepD, fepG, fhuB, fhuC, fhuD, tolC, fhuF, sapD, trkA, trkH, kch, kup, kefB, kefC, mgtA, modA, modB, modC, cysA, cysT, cysW, sbp, cysP, nhaB, nhaA, amt, nikA, nikB, nikC, nikD, nikE, nirC, narK, pitA, pstA, pstB, pstC, pstS, ynfE, arnT, dmsB_1, dmsC2, ychM, znuA, znuB, znuC, sitA_2, sitB_2, sitC_2, SbBS512_E1609